Lysosome function in glomerular health and disease
Lysosome function in glomerular health and disease. Catherine Meyer-Schwesinger. Cell Tissue Res. 2021;385(2):371-392. PMC8523507, F2

Lysosomal biogenesis is thought to occur through four different routes. In the maturation pathway, endocytosed cargo is first delivered to early endosomes, which progressively mature to late endosomes, endo-lysosomes, and subsequently into lysosomes. Thereby, endocytosis starts with the invagination of cargo-bound plasma membrane by either clathrin-dependent or clathrin-independent mechanisms. In the vesicular transport pathway, endosomal carrier vesicles/multivesicular bodies (MVBs) transfer cargo from early to late endosomes to lysosomes or directly from the matured late endosomes to lysosomes. In the fusion and fission pathway, the limiting membrane of late endosomes/MVBs and lysosomes fuses to form hybrid organelles, where the degradation of endocytosed macromolecules commences. These hybrid organelles subsequently reform to lysosomes. In the “kiss and run” pathway, late endosomes form a contact site (“kiss”) with lysosomes, transfer cargo and subsequently dissociate (“run”) again. Resident lysosomal proteins are synthesized in the ER. Sorting to lysosomes occurs through multiple pathways. 1. Most acid hydrolases are delivered to lysosomes via a mannose 6-phosphate (M6P) dependent ER-to-lysosome trafficking pathway. M6P modified proteins are recognized by M6P receptors (MPRs) in the trans-Golgi network (TGN), which forms small vesicles that carry lysosomal resident proteins. These vesicles fuse with late endosomes, the acidic environment of which causes dissociation of MPR from the cargos. While the MPRs recycle back to the TGN, lysosomal proteins continue their journey to lysosomes. 2. Lysosomal transmembrane proteins are either sorted directly from the ER-TGN to endosomes and lysosomes or indirectly, i.e., they are first sorted to the cell surface from where they enter the endocytic pathway. Both these direct and indirect routes rely on clathrin-coated vesicles to carry the proteins from the TGN or plasma membrane to the endosomes. Abbreviations: EE = early endosome, RE = recycling endosome, MVB = multi vesicular body, ILV = intraluminal vesicle, LE = late endosome, AP = autophagosome, LYS = lysosome, EL = endolysosome, APL = autophagolysosome, PL = protolysosome, MPR = mannose-6-phosphate receptor, light blue cylinder = lysosomal membrane protein, red star = lysosomal acid hydrolase, blue rod = plasma membrane protein, red oval = bacteria
